Reaction: N-terminal-domain-of-procollagen (MNXM1100980) + a procollagen without the N-terminal domain (MNXM11129) = a procollagen (MNXM21205) + H2O (WATER)
Not balanced or not checked.

The same reaction in each source database:
- ModelSEED: H2O + Procollagens = cleaved-procollagen + N-terminal-domain-of-procollagen

Names: procollagen N-endopeptidase
EC numbers: 3.4.24.14 (procollagen N-endopeptidase)
Source identifiers: ModelSEED rxn46048
MetaNetX MNXR186658
